Organism: Alkalilimnicola ehrlichii (strain ATCC BAA-1101 / DSM 17681 / MLHE-1)

Sub-pathway: agmatine from L-arginine
Step 1 of 1: Biosynthetic arginine decarboxylase, gene speA (Mlg_0072), UniProt Q0ACK8, EC 4.1.1.19
  L-arginine + H(+) = agmatine + CO2 [RHEA:17641]
  Cofactors: Mg(2+), pyridoxal 5'-phosphate
  Evidence for the pathway: by sequence model

Pathway: agmatine biosynthesis (amine and polyamine biosynthesis) in Alkalilimnicola ehrlichii (strain ATCC BAA-1101 / DSM 17681 / MLHE-1).
